trans-Tetradec-2-enoyl-[acp]
KEGG compound C05760
Also called: trans-Tetradec-2-enoyl-[acyl-carrier protein]; (2E)-Tetradecenoyl-[acp]

Properties:
* Formula: C14H25OSR

Reactions:
* (3R)-3-Hydroxytetradecanoyl-[acyl-carrier protein] <=> trans-Tetradec-2-enoyl-[acp] + H2O (R04568, EC 2.3.1.85, 2.3.1.86)
* Tetradecanoyl-[acp] + NAD+ <=> trans-Tetradec-2-enoyl-[acp] + NADH + H+ (R04966, EC 1.3.1.9, 2.3.1.-)
* Tetradecanoyl-[acp] + NADP+ <=> trans-Tetradec-2-enoyl-[acp] + NADPH + H+ (R04967, EC 1.3.1.10, 1.3.1.104)

Pathways:
* Fatty acid biosynthesis (map00061)
* Metabolic pathways (map01100)
* Fatty acid metabolism (map01212)

Modules:
* Fatty acid biosynthesis, elongation (M00083)

Classification:
* Lipids > FA  Fatty acyls > FA07 Fatty esters > FA0706 Fatty acyl ACPs

Comment:
* Generic compound in reaction hierarchy

Cross-references:
* PubChem: 8055
* LIPIDMAPS: LMFA07060018
